Pathway: ethanolamine degradation
Organism: Pseudomonas putida (strain ATCC 700007 / DSM 6899 / JCM 31910 / BCRC 17059 / LMG 24140 / F1)

Class: Amine and polyamine degradation

Member: Ethanolamine ammonia-lyase small subunit, gene eutC (Pput_0581), UniProt A5VXY9, EC 4.3.1.7
  ethanolamine = acetaldehyde + NH4(+) [RHEA:15313]
  Cofactors: adenosylcob(III)alamin
  Location: Bacterial microcompartment
  Evidence for the pathway: by sequence model
